Organism: Homo sapiens

Regulation collected from pathway and interaction resources:
Signalling regulators without a cited paper, each activates [this gene product]: CEBPA, CEBPB, CEBPD, FOXA1, RB1, TTF1 [Wang]
CEBPA (CCAAT/enhancer-binding protein alpha) induces transcription of [this gene product] [DoRothEA-A, ExTRI, NTNU.Curated, RegNetwork, SIGNOR, TRED, TRRUST, DoRothEA confidence A; PMID 11596110, 11912209]
CEBPB (CCAAT/enhancer-binding protein beta) induces transcription of [this gene product] [DoRothEA-A, ExTRI, RegNetwork, SIGNOR, TRED, TRRUST, DoRothEA confidence A; PMID 11596110, 11912209]
CEBPG (CCAAT/enhancer-binding protein gamma) induces transcription of [this gene product] [DoRothEA-A, ExTRI, RegNetwork, SIGNOR, TRED, TRRUST, DoRothEA confidence A; PMID 11596110, 11912209]
NKX2-1 (Homeobox protein Nkx-2.1) induces transcription of [this gene product] [ExTRI, GEREDB, GOA; PMID 10915785, 15173172]
FOSL1 (Fos-related antigen 1) induces transcription of [this gene product] [TRRUST, DoRothEA confidence D; PMID 10915785]
JUNB (Transcription factor JunB) induces transcription of [this gene product] [TRRUST, DoRothEA confidence D; PMID 10915785]
JUND (Transcription factor JunD) induces transcription of [this gene product] [TRRUST, DoRothEA confidence D; PMID 10915785]
NFATC3 (Nuclear factor of activated T-cells, cytoplasmic 3) induces transcription of [this gene product] [ExTRI, GEREDB, GOA; PMID 15173172]
RB1 (Retinoblastoma-associated protein) induces transcription of [this gene product] [TRRUST; PMID 11596110]
Binding partners, no direction known: DMBT1 [BioGRID, HINT, HPRD, InnateDB, Lit-BM-17; PMID 9153228, 10101009]; [this gene product] [HINT, HPRD; PMID 10368295, 12495025, 12888356, 16636058, 17417879, 18092821, 18620419, 19249874, 19799916, 24224757, 26953329, 29912941]

Intercellular roles and location: cell surface ligand, ecm, extracellular, intracellular, ligand, receptor, secreted

Target: SFTPD
Identifier: P35247
Protein name: Pulmonary surfactant-associated protein D